L-arginine biosynthesis in Burkholderia pseudomallei (strain 668)

Class: Amino-acid biosynthesis

Sub-pathway: L-arginine from L-ornithine and carbamoyl phosphate
Step 2 of 3: Argininosuccinate synthase, gene argG (BURPS668_0305), UniProt A3N4T7, EC 6.3.4.5
  L-citrulline + L-aspartate + ATP = 2-(N(omega)-L-arginino)succinate + AMP + diphosphate + H(+) [RHEA:10932]
  Location: Cytoplasm
  Evidence for the pathway: by sequence model

Sub-pathway: N(2)-acetyl-L-ornithine from L-glutamate
Step 2 of 4: Acetylglutamate kinase, gene argB (BURPS668_0185), UniProt A3N4G7, EC 2.7.2.8
  N-acetyl-L-glutamate + ATP = N-acetyl-L-glutamyl 5-phosphate + ADP [RHEA:14629]
  Location: Cytoplasm
  Evidence for the pathway: by sequence model
